MNXR182611: Digalactosyldiacylglycerol synthase

Reaction: UDP (MNXM1102128) + 1-18:1-2-16:0-digalactosyldiacylglycerol (MNXM13871) = UDP-alpha-D-galactose (MNXM1104754) + (2S)-1-O-(7Z,10Z)-hexadecadienoyl-2-O-linoleoyl-3-O-beta-D-galactopyranosyl-sn-glycerol (MNXM6594)
Not balanced or not checked.
EC numbers: 2.4.1.241 (digalactosyldiacylglycerol synthase)

The same reaction in each source database:
- ModelSEED rxn38921 (Digalactosyldiacylglycerol synthase; RXN-1225.c.chlamyexp.CPD-2189_CPD-8160): UDP-galactose + 6 H+ + 1-(9Z,12Z-octadecadienoyl)-2-(7Z,10Z-hexadecadienoyl)-3-O-beta-D-galactosyl-sn-glycerol = UDP + 1-18:1-2-16:0-digalactosyldiacylglycerol
